prim-O-glucosylcimifugin
organism not stated, Comparative Toxicogenomics Database, MeSH C498945

Prim-O-glucosylcimifugin binds to protein:
- MRGPRX2 (PMID 31050150)
